ModelSEED biochemistry: compounds

antimycin A8a (cpd47776): formula C27H38N2O9, charge 0, mass 534.605; SMILES CC[C@H](C)C(=O)O[C@H]1[C@H](C)OC(=O)[C@@H](NC(=O)c2cccc(NC=O)c2O)[C@@H](C)OC(=O)[C@@H]1CCC(C)C; InChIKey QPFFQZIETBZFRR-ZMAMPDHFSA-N; MetaCyc CPD-25661
antimycin A19 (cpd47777): formula C28H40N2O9, charge 0, mass 548.632; SMILES CCCCC[C@H]1C(=O)O[C@H](C)[C@H](NC(=O)c2cccc(NC=O)c2O)C(=O)O[C@@H](C)[C@@H]1OC(=O)[C@@H](C)C(C)C; InChIKey FKJLKGUXRIDXTL-UKHQZXFMSA-N; MetaCyc CPD-25674
antimycin A6b (cpd47778): formula C23H30N2O9, charge 0, mass 478.498; SMILES CCCC(=O)O[C@H]1[C@H](C)OC(=O)[C@@H](NC(=O)c2cccc(NC=O)c2O)[C@@H](C)OC(=O)[C@@H]1CC; InChIKey XGXWTVAUUWDQJF-OFTBXTHCSA-N; MetaCyc CPD-25658
antimycin A16 (cpd47779): formula C30H44N2O9, charge 0, mass 576.686; SMILES CCCCCC[C@H]1C(=O)O[C@H](C)[C@H](NC(=O)c2cccc(NC=O)c2O)C(=O)O[C@@H](C)[C@@H]1OC(=O)CCC(C)CC; InChIKey YOGUJNXOXQVUPL-XYHUNJOYSA-N; MetaCyc CPD-25671
antimycin A5a (cpd47780): formula C24H32N2O9, charge 0, mass 492.525; SMILES CC[C@H](C)C(=O)O[C@H]1[C@H](C)OC(=O)[C@@H](NC(=O)c2cccc(NC=O)c2O)[C@@H](C)OC(=O)[C@@H]1CC; InChIKey ZFUUOFVFWKKQLT-MJKLREJVSA-N; MetaCyc CPD-25655
3-methyl-butan-2-one (cpd47781): formula C6H12O, charge 0, mass 100.16; SMILES CCC(C)C(C)=O; InChIKey UIHCLUNTQKBZGK-UHFFFAOYSA-N; MetaCyc CPD-25462
antimycin A13 (cpd47782): formula C28H40N2O9, charge 0, mass 548.632; SMILES CCCC[C@H]1C(=O)O[C@H](C)[C@H](NC(=O)c2cccc(NC=O)c2O)C(=O)O[C@@H](C)[C@@H]1OC(=O)CC(C)CCC; InChIKey ZEXXMKULURKRLH-WJYIPEHTSA-N; MetaCyc CPD-25668
antimycin A3b (cpd47783): formula C26H36N2O9, charge 0, mass 520.578; SMILES CCCC[C@H]1C(=O)O[C@H](C)[C@H](NC(=O)c2cccc(NC=O)c2O)C(=O)O[C@@H](C)[C@@H]1OC(=O)CC(C)C; InChIKey PVEVXUMVNWSNIG-PDPGNHKXSA-N; MetaCyc CPD-25652
antimycin A10b (cpd47784): formula C29H42N2O9, charge 0, mass 562.659; SMILES CCC(C)CCC[C@H]1C(=O)O[C@H](C)[C@H](NC(=O)c2cccc(NC=O)c2O)C(=O)O[C@@H](C)[C@@H]1OC(=O)CC(C)C; InChIKey YXZLZAVRRMHLGE-VTJCBYAASA-N; MetaCyc CPD-25665
antimycin A2a (cpd47785): formula C27H38N2O9, charge 0, mass 534.605; SMILES CCCCCC[C@H]1C(=O)O[C@H](C)[C@H](NC(=O)c2cccc(NC=O)c2O)C(=O)O[C@@H](C)[C@@H]1OC(=O)C(C)C; InChIKey KHLDVDGEVBRYTL-JABWOZRQSA-N; MetaCyc CPD-25649
calditol (cpd47786): formula C9H18O8, charge 0, mass 254.236; SMILES OC[C@H](O)CO[C@H]1[C@H](O)[C@@H](O)[C@@H](O)[C@@]1(O)CO; InChIKey JOKFCZVUUMLXSM-YQWDKWCMSA-N; synonyms (1R,2R,3R,4R,5S)-1-(hydroxymethyl)cyclopentane-1,2,3,4,5-pentol; MetaCyc CPD-25344
inunolide (cpd47787): formula C15H20O2, charge 0, mass 232.322; SMILES C=C1C(=O)O[C@@H]2C/C(C)=C/CC/C(C)=C/C[C@H]12; InChIKey BBMLTTOFEBDQIR-BQULMBIYSA-N; synonyms germacra-1(10),4,11(13)-trien-12,8beta-lactone; MetaCyc CPD-21662; reaction: H+ + 8beta-hydroxy germacrene A acid => H2O + inunolide (rxn57369)
ertapenem (cpd47788): formula C22H24N3O7S, charge -1, mass 475.515; SMILES C[C@@H](O)[C@H]1C(=O)N2C(C(=O)[O-])=C(S[C@@H]3C[NH2+][C@H](C(=O)Nc4cccc(C(=O)[O-])c4)C3)[C@H](C)[C@H]12; InChIKey JUZNIMUFDBIJCM-ANEDZVCMSA-M; MetaCyc CPD-22376
alpha-D-idofuranose (cpd47789): formula C6H12O6, charge 0, mass 180.157; SMILES OC[C@@H](O)[C@@H]1O[C@H](O)[C@@H](O)[C@@H]1O; InChIKey AVVWPBAENSWJCB-URLGYRAOSA-N; MetaCyc CPD-24992
beta-D-idofuranose (cpd47790): formula C6H12O6, charge 0, mass 180.157; SMILES OC[C@@H](O)[C@@H]1O[C@@H](O)[C@@H](O)[C@@H]1O; InChIKey AVVWPBAENSWJCB-QBFJYBIGSA-N; MetaCyc CPD-24993
morantel (cpd47791): formula C12H17N2S, charge 1, mass 220.332; SMILES Cc1ccsc1/C=C/C1=[NH+]CCCN1C; InChIKey NVEPPWDVLBMNMB-SNAWJCMRSA-O; synonyms 1-methyl-2-[(E)-2-(3-methylthiophen-2-yl)ethenyl]-1,4,5,6-tetrahydropyrimidine; MetaCyc CPD-24861
alpha-L-digitoxose (cpd47792): formula C6H12O4, charge 0, mass 148.158; SMILES C[C@@H]1O[C@@H](O)C[C@@H](O)[C@H]1O; InChIKey FDWRIIDFYSUTDP-KCDKBNATSA-N; synonyms alpha-L-digitoxopyranose; MetaCyc CPD-22608
carbofuran red degradation product (cpd47793): formula C18H18O6, charge 0, mass 330.337; SMILES CC(C)(O)C=C1C(=O)C(=O)C=c2c(O)c3c(c(O)c21)=CC(C)(C)O3; InChIKey MXDZQBDDTHAHIS-UHFFFAOYSA-N; MetaCyc CPD-24548
(11R)-dihydroartemisinic alcohol (cpd47794): formula C15H26O, charge 0, mass 222.37; SMILES CC1=C[C@H]2[C@@H](CC1)[C@H](C)CC[C@H]2[C@@H](C)CO; InChIKey SIKURLYPEUHJFQ-QTVXIADOSA-N; MetaCyc CPD-21876; reaction: NADP + (11R)-dihydroartemisinic alcohol <=> NADPH + H+ + (11R)-dihydroartemisinic aldehyde (rxn59451)
alpha-L-idofuranose (cpd47796): formula C6H12O6, charge 0, mass 180.157; SMILES OC[C@H](O)[C@H]1O[C@@H](O)[C@H](O)[C@H]1O; InChIKey AVVWPBAENSWJCB-YDMGZANHSA-N; MetaCyc CPD-24990
beta-L-idofuranose (cpd47797): formula C6H12O6, charge 0, mass 180.157; SMILES OC[C@H](O)[C@H]1O[C@H](O)[C@H](O)[C@H]1O; InChIKey AVVWPBAENSWJCB-BSQWINAVSA-N; MetaCyc CPD-24991
aromadendrene (cpd47798): formula C15H24, charge 0, mass 204.355; SMILES C=C1CCC2C(C3C(C)CCC13)C2(C)C; InChIKey ITYNGVSTWVVPIC-UHFFFAOYSA-N; synonyms (1aR,4aR,7R,7aR,7bS)-1,1,7-trimethyl-4-methylenedecahydro-1H-cyclopropa[e]azulene; MetaCyc CPD-21653
2-methylpropyl 2-benzyl-3-hydroxybutanoate (cpd47799): formula C15H22O3, charge 0, mass 250.337; SMILES CC(C)COC(=O)C(Cc1ccccc1)C(C)O; InChIKey CZSSODMXRBVOLX-UHFFFAOYSA-N; MetaCyc CPD-23621
(+)-delta-cadinol (cpd47800): formula C15H26O, charge 0, mass 222.37; SMILES CC1=C[C@@H]2[C@@H](C(C)C)CC[C@](C)(O)[C@@H]2CC1; InChIKey LHYHMMRYTDARSZ-TUVASFSCSA-N; synonyms (+)-torreyol; (1S,4R,4aS,8aR)-1,6-dimethyl-4-(propan-2-yl)-1,2,3,4,4a,7,8,8a-octahydronaphthalen-1-ol; sesquigoyol; MetaCyc CPD-24924
oxane (cpd47801): formula C5H10O, charge 0, mass 86.133; SMILES C1CCOCC1; InChIKey DHXVGJBLRPWPCS-UHFFFAOYSA-N; synonyms 2H-tetrahydropyran; oxacyclohexane; tetrahydropyran; MetaCyc CPD-23528
3-dehydro-1-O-methyl-alpha-D-gulose (cpd47803): formula C7H12O6, charge 0, mass 192.168; SMILES CO[C@H]1O[C@H](CO)[C@H](O)C(=O)[C@H]1O; InChIKey XXYFBPWHGAWSET-LCZOEFHHSA-N; synonyms methyl alpha-3-keto-D-guloside; MetaCyc CPD0-2656
3-dehydro-1-O-methyl-beta-D-gulose (cpd47804): formula C7H12O6, charge 0, mass 192.168; SMILES CO[C@@H]1O[C@H](CO)[C@H](O)C(=O)[C@H]1O; InChIKey XXYFBPWHGAWSET-GFKUXRSRSA-N; synonyms methyl beta-3-keto-D-guloside; MetaCyc CPD0-2658
phenylethyl-beta-D-galactopyranoside (cpd47805): formula C14H20O6, charge 0, mass 284.308; SMILES OC[C@H]1O[C@@H](OCCc2ccccc2)[C@H](O)[C@@H](O)[C@H]1O; InChIKey MLRIJUWUQTVDQE-MBJXGIAVSA-N; MetaCyc CPD-22528
3-octaprenylphenol (cpd47806): formula C46H70O, charge 0, mass 639.058; SMILES CC(C)=CCC/C(C)=C/CC/C(C)=C/CC/C(C)=C/CC/C(C)=C/CC/C(C)=C/CC/C(C)=C/CC/C(C)=C/Cc1cccc(O)c1; InChIKey IYCNHKIQMXOZFW-SFNFPGODSA-N; MetaCyc CPD-23381
1-methyl-2-oxoimidazolidine-4-carboxylate (cpd47808): formula C5H7N2O3, charge -1, mass 143.122; SMILES CN1CC(C(=O)[O-])NC1=O; InChIKey AEDVCQIVTIIFMO-UHFFFAOYSA-M; MetaCyc CPD-23034; reaction: H2O + 1-methyl-2-oxoimidazolidine-4-carboxylate => (2S)-2-(carboxyamino)-3-(methylamino)propanoate (rxn58646)
phosphatidylglycerolphosphate (1-palmitoyl, 2-oleoyl) (cpd47810): formula C40H75O13P2, charge -3, mass 825.972; SMILES CCCCCCCC/C=C\CCCCCCCC(=O)O[C@H](COC(=O)CCCCCCCCCCCCCCC)COP(=O)([O-])OCC(O)COP(=O)([O-])[O-]; InChIKey BKRKPWQBIFVASS-DDDNOICHSA-K; synonyms 1-palmitoyl-2-oleoyl-sn-glycero-3-[phospho-rac-(1-glycerol)]; MetaCyc CPD0-2652
2-hydroxycyclopenta-2,4-dien-1-one (cpd47814): formula C5H3O2, charge -1, mass 96.085; SMILES O=C1C=C[CH-]C1=O; InChIKey DODJKFABIXXXLE-UHFFFAOYSA-N; MetaCyc CPD-22669; reaction: S-Adenosyl-L-methionine + Base Q <=> L-Methionine + 2 H+ + 5'-Deoxyadenosine + 7-Aminomethyl-7-carbaguanine + 2-hydroxycyclopenta-2,4-dien-1-one (rxn57981)
2-myristoylglycerol (cpd47815): formula C17H34O4, charge 0, mass 302.453; SMILES CCCCCCCCCCCCCC(=O)OC(CO)CO; InChIKey TVIMZSOUQXNWHO-UHFFFAOYSA-N; synonyms 2-monomyristin; 2-monotetradecanoylglycerol; 2-tetradecanoylglycerol; glycerin monomyristate; glyceryl 2-myristate; MetaCyc CPD-23011
1,2-dipalmitoyl-3-O-(beta-D-glucopyranosyl)-sn-glycerol (cpd47816): formula C41H78O10, charge 0, mass 731.061; SMILES CCCCCCCCCCCCCCCC(=O)OC[C@H](CO[C@@H]1O[C@H](CO)[C@@H](O)[C@H](O)[C@H]1O)OC(=O)CCCCCCCCCCCCCCC; InChIKey DFUALJIUMYYHRG-BGHQSRRESA-N; MetaCyc CPD-22625
diglucosylarchaeol (cpd47818): formula C55H108O13, charge 0, mass 977.45; SMILES CC(C)CCC[C@@H](C)CCC[C@@H](C)CCC[C@@H](C)CCOC[C@@H](CO[C@@H]1O[C@H](CO[C@@H]2O[C@H](CO)[C@@H](O)[C@H](O)[C@H]2O)[C@@H](O)[C@H](O)[C@H]1O)OCC[C@H](C)CCC[C@H](C)CCC[C@H](C)CCCC(C)C; InChIKey TZHFRJPKCYUARY-GPNPUOANSA-N; synonyms glucosyl-(1->6)-glucosyl-2,3-bis-O-phytanyl-sn-glycerol; MetaCyc CPD-25352; reaction: UDP-glucose + monoglucosylarchaeol <=> UDP + H+ + diglucosylarchaeol (rxn60092)
diacetyl-chitotriose-phosphate (cpd47820): synonyms GlcN6P-GlcNAc-GlcNAc; MetaCyc CPD0-2706
D-xyluronate (cpd47821): MetaCyc CPD0-2683
alpha-D-psicofuranose (cpd47822): formula C6H12O6, charge 0, mass 180.157; SMILES OC[C@H]1O[C@@](O)(CO)[C@H](O)[C@@H]1O; InChIKey RFSUNEUAIZKAJO-KAZBKCHUSA-N; synonyms (2S,3R,4S,5R)-2,5-bis(hydroxymethyl)oxolane-2,3,4-triol; alpha-D-furanallulose; MetaCyc CPD-22816
prajmaline (cpd47823): formula C23H34N2O2, charge 2, mass 369.526; SMILES CCC[N@+]12[C@H](O)[C@@H](CC)[C@H]3C[C@H]1[C@@H]1[NH+](C)c4ccccc4C14C[C@H]2C3[C@H]4O; InChIKey UAUHEPXILIZYCU-MIWLUFHASA-O; synonyms N-propylajmaline; prajmalium; MetaCyc CPD-21574
beta-D-psicofuranose (cpd47824): formula C6H12O6, charge 0, mass 180.157; SMILES OC[C@H]1O[C@](O)(CO)[C@H](O)[C@@H]1O; InChIKey RFSUNEUAIZKAJO-KVTDHHQDSA-N; synonyms beta-D-furanallulose; MetaCyc CPD-22817
(4S,5S)-5-[(3Z)-dec-3-en-1-yl]-4-hydroxypyrrolidin-2-one (cpd47825): formula C14H25NO2, charge 0, mass 239.357; SMILES CCCCCC/C=C\CC[C@@H]1NC(=O)C[C@@H]1O; InChIKey ZIRPPNXTWNUKCW-YHQHFJRFSA-N; MetaCyc CPD-25982
(S)-laudanosoline (cpd47826): formula C17H20NO4, charge 1, mass 302.349; SMILES C[NH+]1CCc2cc(O)c(O)cc2[C@@H]1Cc1ccc(O)c(O)c1; InChIKey VHRSWCTVFBWHKE-ZDUSSCGKSA-O; synonyms (S)-N-methylnorlaudanosoline; (S)-N-methylntetrahydropapaveroline; MetaCyc CPD-21756
sn-glycero-3-phospho-N-(linoleoyl)ethanolamine (cpd47827): formula C23H43NO7P, charge -1, mass 476.569; SMILES CCCCC/C=C\C/C=C\CCCCCCCC(=O)NCCOP(=O)([O-])OC[C@H](O)CO; InChIKey SIFXNALWQVODIM-USWSLJGRSA-M; MetaCyc CPD-22242
2-amino-3-carboxy-1,4-naphthoquinone (cpd47828): formula C11H6NO4, charge -1, mass 217.181; SMILES N=C1C(=O)c2ccccc2C(=O)C1C(=O)[O-]; InChIKey NVOJIAVNKMUTNP-UHFFFAOYSA-M; synonyms ACNQ; MetaCyc CPD-25747; reaction: 2-amino-3-carboxy-1,4-naphthoquinone => 1-4-Dihydroxy-2-naphthoate (rxn59458)
2-palmitoleoyl-sn-glycero-3-phosphoethanolamine (cpd47829): formula C21H42NO7P, charge 0, mass 451.539; SMILES CCCCCC/C=C\CCCCCCCC(=O)O[C@H](CO)COP(=O)([O-])OCC[NH3+]; InChIKey MAFRHGZTIOAXEL-WHXUGTBJSA-N; MetaCyc CPD0-2204
2-myristoleoyl-sn-glycero-3-phosphoethanolamine (cpd47830): formula C19H38NO7P, charge 0, mass 423.485; SMILES CCCC/C=C\CCCCCCCC(=O)O[C@H](CO)COP(=O)([O-])OCC[NH3+]; InChIKey OMFJMHRPSFBIAJ-OOFWQKGWSA-N; MetaCyc CPD0-2170
beta-L-psicofuranose (cpd47831): formula C6H12O6, charge 0, mass 180.157; SMILES OC[C@@H]1O[C@@](O)(CO)[C@@H](O)[C@H]1O; InChIKey RFSUNEUAIZKAJO-BXKVDMCESA-N; MetaCyc CPD-24969
2-myristoleoyl-sn-glycero-3-phosphoglycerol (cpd47832): formula C20H38O9P, charge -1, mass 453.489; SMILES CCCC/C=C\CCCCCCCC(=O)O[C@H](CO)COP(=O)([O-])OC[C@@H](O)CO; InChIKey ACWLYYNLRJOYRA-ZYHOBAKYSA-M; synonyms 2-acyl-sn-glycero-3-phosphoglycerol (n-C14:1); MetaCyc CPD0-2134
alpha-L-psicofuranose (cpd47833): formula C6H12O6, charge 0, mass 180.157; SMILES OC[C@@H]1O[C@](O)(CO)[C@@H](O)[C@H]1O; InChIKey RFSUNEUAIZKAJO-OMMKOOBNSA-N; MetaCyc CPD-24968
urauchimycin B (cpd47834): formula C22H30N2O8, charge 0, mass 450.488; SMILES CC(C)CC[C@H]1C(=O)O[C@H](C)[C@H](NC(=O)c2cccc(NC=O)c2O)C(=O)O[C@@H](C)[C@@H]1O; InChIKey KJGZFCSJCWHCFC-ASZYTAPTSA-N; MetaCyc CPD-25681; reaction: Isobutyryl-CoA + urauchimycin B <=> CoA + antimycin A7a (rxn59270)
kitamycin C (cpd47835): formula C22H30N2O8, charge 0, mass 450.488; SMILES CCCCC[C@H]1C(=O)O[C@H](C)[C@H](NC(=O)c2cccc(NC=O)c2O)C(=O)O[C@@H](C)[C@@H]1O; InChIKey YRNJCJVWYIMZEE-ASZYTAPTSA-N; MetaCyc CPD-25679